(E)-3,7,11,15-tetramethylhexadec-2-enoic acid (cpd35338) in ModelSEED biochemistry

formula C20H37O2, charge -1, mass 309.511; SMILES C/C(=C\C(=O)[O-])CCC[C@H](C)CCC[C@H](C)CCCC(C)C; InChIKey WDWBNNBRPVEEOD-PFXVRADUSA-M

Synonyms: 2E-phytenate; 2E-phytenic acid; 3,7,11,15-tetramethyl-2E-hexadecenoic acid; phytenate

MetaCyc CPD-14927

Formed in:
- H2O + NAD + 2E-phytenal => NADH + 2 H+ + (E)-3,7,11,15-tetramethylhexadec-2-enoic acid (rxn41373)
Consumed in:
- ATP + CoA + (E)-3,7,11,15-tetramethylhexadec-2-enoic acid <=> PPi + AMP + E-phytenoyl-CoA (rxn46582)